EC 1.4.1.21: aspartate dehydrogenase

Reaction catalysed:
- L-aspartate + NADP(+) + H2O = oxaloacetate + NH4(+) + NADPH + H(+)
- L-aspartate + NAD(+) + H2O = oxaloacetate + NH4(+) + NADH + H(+)
Other names: NAD-dependent aspartate dehydrogenase; NADH2-dependent aspartate dehydrogenase; NADP(+)-dependent aspartate dehydrogenase
Comments:
- The enzyme is strictly specific for L-aspartate as substrate.
- It produces the unstable compound 2-iminosuccinate, which, in the presence of water, hydrolyzes spontaneously to form oxaloacetate.
- The enzyme from some archaea and thermophilic bacteria is likely to transfer 2-iminosuccinate directly to EC 2.5.1.72 preventing its hydrolysis and enabling the de novo biosynthesis of NAD(+).
Class: Oxidoreductases (EC 1.-.-.-) > Acting on the CH-NH2 group of donors (EC 1.4.-.-) > With NAD(+) or NADP(+) as acceptor (EC 1.4.1.-)
Rhea reactions: L-aspartate + NADP(+) + H2O = oxaloacetate + NH4(+) + NADPH + H(+) (RHEA:11784); L-aspartate + NAD(+) + H2O = oxaloacetate + NH4(+) + NADH + H(+) (RHEA:11788)
Pathways recorded on its proteins:
- Cofactor biosynthesis; NAD(+) biosynthesis; iminoaspartate from L-aspartate (dehydrogenase route) (53)

Swiss-Prot proteins (53 in 49 organisms):
- Acinetobacter baumannii (strain AB0057): nadX (B7I8C4)
- Acinetobacter baumannii (strain AB307-0294): nadX (B7GY04)
- Acinetobacter baumannii (strain ACICU): nadX (B2HVA8)
- Acinetobacter baumannii (strain ATCC 17978 / DSM 105126 / CIP 53.77 / LMG 1025 / NCDC KC755 / 5377): nadX (A3M394)
- Acinetobacter baumannii (strain AYE): nadX (B0V9I9)
- Acinetobacter baylyi (strain ATCC 33305 / BD413 / ADP1): nadX (Q6FDH0)
- Archaeoglobus fulgidus (strain ATCC 49558 / DSM 4304 / JCM 9628 / NBRC 100126 / VC-16): nadX (O28440)
- Bordetella bronchiseptica (strain ATCC BAA-588 / NCTC 13252 / RB50) (Alcaligenes bronchisepticus): nadX1 (Q7WQR6), nadX2 (Q7WLJ8), nadX3 (Q7WE57)
- Bordetella parapertussis (strain 12822 / ATCC BAA-587 / NCTC 13253): nadX1 (Q7W1T9), nadX2 (Q7W850)
- Bordetella pertussis (strain Tohama I / ATCC BAA-589 / NCTC 13251): nadX1 (Q7VS76), nadX2 (Q7VX83)
- Bradyrhizobium diazoefficiens (strain JCM 10833 / BCRC 13528 / IAM 13628 / NBRC 14792 / USDA 110): nadX (Q89FY1)
- Brucella anthropi (strain ATCC 49188 / DSM 6882 / CCUG 24695 / JCM 21032 / LMG 3331 / NBRC 15819 / NCTC 12168 / Alc 37) (Ochrobactrum anthropi): nadX (A6X792)
- Burkholderia lata (strain ATCC 17760 / DSM 23089 / LMG 22485 / NCIMB 9086 / R18194 / 383): nadX (Q397Y5)
- Burkholderia mallei (strain ATCC 23344): nadX (Q62BI3)
- Burkholderia mallei (strain NCTC 10229): nadX (A2RXI5)
- Burkholderia mallei (strain NCTC 10247): nadX (A3MD35)
- Burkholderia mallei (strain SAVP1): nadX (A1UVC0)
- Burkholderia pseudomallei (strain 1106a): nadX (A3P4L6)
- Burkholderia pseudomallei (strain 1710b): nadX (Q3JFK2)
- Burkholderia pseudomallei (strain 668): nadX (A3NIZ0)
- Burkholderia pseudomallei (strain K96243): nadX (Q63LV9)
- Burkholderia thailandensis (strain ATCC 700388 / DSM 13276 / CCUG 48851 / CIP 106301 / E264): nadX (Q2T559)
- Cupriavidus necator (strain ATCC 17699 / DSM 428 / KCTC 22496 / NCIMB 10442 / H16 / Stanier 337) (Ralstonia eutropha): nadX (Q0K391)
- Cupriavidus taiwanensis (strain DSM 17343 / BCRC 17206 / CCUG 44338 / CIP 107171 / LMG 19424 / R1) (Ralstonia taiwanensis (strain LMG 19424)): nadX (B3R8S4)
- Methanocaldococcus jannaschii (strain ATCC 43067 / DSM 2661 / JAL-1 / JCM 10045 / NBRC 100440) (Methanococcus jannaschii): nadX (Q58325)
- Methanocella arvoryzae (strain DSM 22066 / NBRC 105507 / MRE50): nadX (Q0W7E0)
- Methanococcoides burtonii (strain DSM 6242 / NBRC 107633 / OCM 468 / ACE-M): nadX (Q12VF1)
- Methanococcus aeolicus (strain ATCC BAA-1280 / DSM 17508 / OCM 812 / Nankai-3): nadX (A6UVA8)
- Methanococcus maripaludis (strain C5 / ATCC BAA-1333): nadX (A4FY69)
- Methanococcus maripaludis (strain C6 / ATCC BAA-1332): nadX (A9A7M3)
- Methanococcus maripaludis (strain C7 / ATCC BAA-1331): nadX (A6VK38)
- Methanococcus maripaludis (strain DSM 14266 / JCM 13030 / NBRC 101832 / S2 / LL): nadX (Q6LZ92)
- Methanococcus vannielii (strain ATCC 35089 / DSM 1224 / JCM 13029 / OCM 148 / SB): nadX (A6USM7)
- Methanopyrus kandleri (strain AV19 / DSM 6324 / JCM 9639 / NBRC 100938): nadX (Q8TZ45)
- Methanosarcina acetivorans (strain ATCC 35395 / DSM 2834 / JCM 12185 / C2A): nadX (Q8TS47)
- Methanosarcina barkeri (strain Fusaro / DSM 804): nadX (Q46BD6)
- Methanosarcina mazei (strain ATCC BAA-159 / DSM 3647 / Goe1 / Go1 / JCM 11833 / OCM 88) (Methanosarcina frisia): nadX (Q8PV99)
- Methanospirillum hungatei JF-1 (strain ATCC 27890 / DSM 864 / NBRC 100397 / JF-1): nadX (Q2FSK9)
- Methanothermobacter thermautotrophicus (strain ATCC 29096 / DSM 1053 / JCM 10044 / NBRC 100330 / Delta H) (Methanobacterium thermoautotrophicum): nadX (O27054)
- Nitrosopumilus maritimus (strain SCM1): nadX (A9A1F7)
- Polaromonas sp. (strain JS666 / ATCC BAA-500): nadX (Q126F5)
- Pseudomonas aeruginosa (strain ATCC 15692 / DSM 22644 / CIP 104116 / JCM 14847 / LMG 12228 / 1C / PRS 101 / PAO1): nadX (Q9HYA4)
- Psychrobacter cryohalolentis (strain ATCC BAA-1226 / DSM 17306 / VKM B-2378 / K5): nadX (Q1QBB6)
- Ralstonia nicotianae (strain ATCC BAA-1114 / GMI1000) (Ralstonia solanacearum): nadX (Q8XRV9)
- Ralstonia pickettii (strain 12J): nadX (B2UJ42)
- Ruegeria pomeroyi (strain ATCC 700808 / DSM 15171 / DSS-3) (Silicibacter pomeroyi): nadX (Q5LPG8)
- Serratia proteamaculans (strain 568): nadX (A8GIW3)
- Thermotoga maritima (strain ATCC 43589 / DSM 3109 / JCM 10099 / NBRC 100826 / MSB8): nadX (Q9X1X6)
- Thermotoga sp. (strain RQ2): nadX (B1LB32)
